RAB15 (Homo sapiens): relations recorded in Comparative Toxicogenomics Database
This database curates links between chemicals and genes. Its gene-to-gene pairs are inferred by rule, often only because both genes are linked to the same chemical, so the cited papers may not show a direct effect.

RAB15 has its expression controlled by NOG [PMID 27188386].
RAB15 is affected by (-)-epigallocatechin 3-gallate [PMID 31195006]; 17beta-estradiol [PMID 17404688]; 4-\{[(5,5,8,8-tetramethyl-5,6,7,8-tetrahydronaphthalen-2-yl)carbonyl]amino\}benzoic acid [PMID 16982809]; Arsenic Trioxide [PMID 20458559, 22521957]; FR900359 [PMID 37730182]; N(alpha)-methyl-L-tryptophan [PMID 31054353]; Rosiglitazone [PMID 16982809]; all-trans-retinoic acid [PMID 33167477]; benzo[a]pyrene [PMID 22316170, 27901495]; cyclosporin A [PMID 20106945, 25562108]; dorsomorphin [PMID 27188386]; doxorubicin [PMID 29803840]; ivermectin [PMID 32959892]; lead(0) [PMID 28903495]; phenethyl isothiocyanate; progesterone [PMID 17404688, 21540246]; sunitinib [PMID 31533062]; temozolomide [PMID 31758290]; tris(2-butoxyethyl) phosphate [PMID 29024780]; valproic acid [PMID 19101580, 23179753, 24383497, 24935251, 26272509, 27188386 and 1 more].